EC 2.3.1.5, arylamine N-acetyltransferase (SABIO-RK enzyme)
Other names: acetyl-CoA:arylamine N-acetyltransferase; arylamine acetylase; beta-naphthylamine N-acetyltransferase; 4-aminobiphenyl N-acetyltransferase; acetyl CoA-arylamine N-acetyltransferase; 2-naphthylamine N-acetyltransferase; arylamine acetyltransferase; indoleamine N-acetyltransferase; N-acetyltransferase (ambiguous); p-aminosalicylate N-acetyltransferase; serotonin acetyltransferase; serotonin N-acetyltransferase
Class: Transferases > Acyltransferases > Acyltransferases

Reactions measured:
- Acetyl-CoA + Arylamine <-> Coenzyme A + N-Acetylarylamine
- Acetyl-CoA + 2-Aminofluorene <-> Coenzyme A + 2-Acetamidofluorene
- Acetyl-CoA + Isoniazid <-> Coenzyme A + N-Acetylisoniazid
- Acetyl-CoA + p-Anisidine <-> Coenzyme A + N-Acetyl-4-methoxyaniline
- Acetyl-CoA + 4-Aminoveratrole <-> Coenzyme A + N-Acetyl-3,4-dimethoxyaniline